Curated chemical-gene interactions, Comparative Toxicogenomics Database
Organism: Canis lupus familiaris

Interactions in context:
- ABCB1 gene mutant form affects the reaction [the compound affects the expression of ALB mRNA] (PMID 25419811)
- ABCB1 gene mutant form affects the reaction [the compound affects the expression of DAO mRNA] (PMID 25419811)
- ABCB1 gene mutant form affects the reaction [the compound affects the expression of EBF3 mRNA] (PMID 25419811)
- ABCB1 gene mutant form affects the reaction [the compound affects the expression of GABRQ mRNA] (PMID 25419811)
- ABCB1 gene mutant form affects the reaction [the compound affects the expression of GLRA1 mRNA] (PMID 25419811)
- ABCB1 gene mutant form affects the reaction [the compound affects the expression of KLK6 mRNA] (PMID 25419811)
- ABCB1 gene mutant form affects the reaction [the compound affects the expression of MAB21L2 mRNA] (PMID 25419811)
- ABCB1 gene mutant form affects the reaction [the compound affects the expression of SLC10A4 mRNA] (PMID 25419811)
- ABCB1 gene mutant form affects the reaction [the compound affects the expression of SLC18A2 mRNA] (PMID 25419811)
- ABCB1 gene mutant form affects the reaction [the compound affects the expression of TTR mRNA] (PMID 25419811)
- ABCB1 gene mutant form results in increased susceptibility to the compound (PMID 25419811)
- ABCB1 mutant form results in increased susceptibility to the compound (PMID 23186803)

Compound: moxidectin (MeSH C027837)
